MNXR197971: R06699

Reaction: tetracenomycin F1 + H2O = tetracenomycin F2
Mass and charge balanced.
Compounds:
- tetracenomycin F1 (MNXM1371568; chebi:74931), C20H13O7, charge -1, SMILES CC1=C2C(=CC(O)=C1C(=O)[O-])C=C1CC3=C(C(=O)C1=C2O)C(O)=CC(O)=C3
- H2O (WATER; mnx:WATER), H2O, charge 0, SMILES [H]O[H]
- tetracenomycin F2 (MNXM1372100; metacycM:CPD-15936), C20H15O8, charge -1, SMILES CC(=O)C1=C(CC(=O)CC(=O)[O-])C=C2C=C3C=C(O)C=C(O)C3=C(O)C2=C1O
EC numbers: 4.2.1.154 (tetracenomycin F2 cyclase)

The same reaction in each source database:
- ModelSEED rxn04531 (R06699): Tetracenomycin F2 = H2O + Tetracenomycin F1
- ModelSEED rxn07143: Tetracenomycin F2 = H2O + Tetracenomycin F1
- ModelSEED rxn46842 (ElmI): Tcm F2 = H2O + Tetracenomycin F1
